Tendon Aging: A Silent Enemy Revealed Strategies for Effective Treatment
Tendon Aging: A Silent Enemy Revealed Strategies for Effective Treatment. Wenhui Gu, et al. Aging Med (Milton). 2025 Aug;8(4). PMC12399342, F3

Describe inflammation‐related signaling pathways cause cellular aging, for example JAK–STAT signaling pathway and NF‐kB signaling pathway

Possible Homo sapiens genes, matched automatically to the figure's text: WNT5A, JAK2, STAT3, ROR2, TNF
